Reaction class: C1b-C2a:C1d-*:C1b-C2b; C1b-C2b:*-*:C1b+C2b-C2a+C2b
KEGG reaction class RC03196 (atom-type changes at the reaction centre, the different atoms and the matched atoms)

Substrate-product pairs
- Nerolidol / (3E)-4,8-Dimethylnona-1,3,7-triene
- (E,E)-Geranyllinalool / (E,E)-4,8,12-Trimethyltrideca-1,3,7,11-tetraene

Reactions
- (E,E)-Geranyllinalool + [Reduced NADPH---hemoprotein reductase] + Oxygen <=> (E,E)-4,8,12-Trimethyltrideca-1,3,7,11-tetraene + But-3-en-2-one + [Oxidized NADPH---hemoprotein reductase] + 2 H2O (R10562)
- Nerolidol + [Reduced NADPH---hemoprotein reductase] + Oxygen <=> (3E)-4,8-Dimethylnona-1,3,7-triene + But-3-en-2-one + [Oxidized NADPH---hemoprotein reductase] + 2 H2O (R11949)

Pathways
- Diterpenoid biosynthesis (rn00904)
- Biosynthesis of secondary metabolites (rn01110)

Orthologs
- trimethyltridecatetraene/dimethylnonatriene synthase [EC:1.14.14.58 1.14.14.59] (K17961)
- trimethyltridecatetraene/dimethylnonatriene synthase [EC:1.14.14.58 1.14.14.59] (K22639)
- trimethyltridecatetraene synthase [EC:1.14.14.58] (K22640)
